Organism: Shewanella sp. (strain MR-7)

Member: Cysteine desulfurase IscS, gene iscS (Shewmr7_1819), UniProt Q0HVP4, EC 2.8.1.7
  (sulfur carrier)-H + L-cysteine = (sulfur carrier)-SH + L-alanine [RHEA:43892]
  Cofactors: pyridoxal 5'-phosphate
  Location: Cytoplasm
  Evidence for the pathway: by sequence model

Pathway: iron-sulfur cluster biosynthesis (cofactor biosynthesis) in Shewanella sp. (strain MR-7).
